ATP-dependent RNA helicase DDX50 (gene DDX50, UniProt Q9BQ39, HMDBP11681, locus 10q22.1); also called DEAD box protein 50, Gu-beta, Nucleolar protein Gu2

Organism: Homo sapiens
EC: 3.6.4.13

Associated metabolites
Adenosine triphosphate; Water; ADP; Phosphate

Gene Ontology
Cellular component: plasma membrane; nucleolus
Molecular function: ATP binding; RNA binding; ATP-dependent helicase activity